L13_leader regulon
Lactobacillus sakei subsp. sakei 23K, RegPrecise 3

Biological process: Ribosome biogenesis
Regulator family: RF00555
Regulog: L13_leader - Lactobacillaceae
Regulator type: RNA regulatory element
Size: 2 genes in 1 operons
Method: comparative genomics reconstruction; positions are relative to the first gene's start codon

Regulated operons:
Operon rplM-rpsI
  Element: TGGTATTGTTTGCCC... at -77 (score 61.4)
  rplM (LSA1722): LSU ribosomal protein L13p (L13Ae)
  rpsI (LSA1721): SSU ribosomal protein S9p (S16e)
